Type: protein
Organism: Homo sapiens

Curated causal relations that act on it:
1. PLK1 (Serine/threonine-protein kinase PLK1) destabilizes [this protein] by phosphorylation at Ser138 (MEDLTNVsSLLNMER), Ser248 (DLDILHNsSQMKSMS), Thr256 (SQMKSMStFIEEAYK), Ser253 (HNSSQMKsMSTFIEE), Thr123 (RLLQQCEtLKVPPKK), Ser255 (SSQMKSMsTFIEEAY), Thr135 (PKKMEDLtNVSSLLN), Ser139 (EDLTNVSsLLNMERA), Ser249 (LDILHNSsQMKSMST).
  Evidence (PMID 25670858; Homo sapiens): Notably, although Plk1 did not alter the level of PBIP1 and CENP-Q ubiquitination, Plk1-dependent phosphorylation and delocalization of these proteins from kinetochores appeared to indirectly lead to their degradation in the cytosol. From these analyses, we identified nine CENP-Q residues (Thr-123, Thr-135, Ser-138, Ser-139, Ser-248, Ser-249, Ser-253, Ser-255, and Thr-256) that were phosphorylated in both in vitro and in vivo samples (Fig. 4B), suggesting that Plk1 phosphorylates these sites.

Regulated entity: CENPQ
Identifier: Q7L2Z9
Protein name: Centromere protein Q